Pathway figure: Ca2+ Signaling and synaptic maintenance
Paper: The synaptic maintenance problem: membrane recycling, Ca2+ homeostasis and late onset degeneration. Ilya Bezprozvanny, et al. Mol Neurodegener. 2013;8:23-23. PMC3708831, F2

Caption: Ca2+ Signaling and synaptic maintenance. A. Synaptic maintenance requires continuous trans-synaptic signaling at excitatory synapse. Spontaneous release of glutamate triggers activation of NMDA receptors (NMDAR) and Ca2+ elevation in the postsynaptic terminal. Low levels of Ca2+ in postsynaptic ER causes Ca2+ influx via the nSOC pathway. These Ca2+ signals continuously stimulate activity of CaMKII, which is necessary for maintenance of synaptic spine structure. B. Similar Ca2+signaling defects are observed at the presynaptic terminal and postsynaptic spines in synapses that old, exhibit premature loss of maintenance machinery or in Alzheimer’s Disease (AD). The frequency of spontaneous glutamate release is diminished in both aging and AD neurons. Ca2+ influx via NMDARs is reduced. Mitochondria are depolarized and less effective in Ca2+ uptake. The levels of cytosolic CaBPs are reduced. The ER Ca2+ levels are increased and synaptic nSOC is diminished. As a result of these changes the activity of CaMKII at the synapse is reduced and activity of CaN is elevated, leading to weakening and destabilization of the synapses in aging and AD neurons by promoting “LTD-like” signaling pathways. Similar, but more severe, processes are observed in PS-FAD neurons. Red arrows indicate increased or decreased activity. ER - endoplasmic reticulum; AV - autophagic vacuole; Mito - Mitochondrium; EE - early endosome; EV - endocytic vesicle; SV - synaptic vesicle; nSOC - neuronal store-operated Ca2+ entry; NMDAR - NMDA receptor; CamK2 - Ca/CaM Kinase 2; CaN - Calcineurin; CaBP - Calcium binding protein; PSEN - Presenilin.
